One subsystem of Torres2019 - Contextualized P. pastoris GSMM under glucose growth and various oxygenation levels (BioModels MODEL1910040001), a genome-scale metabolic model of Komagataella pastoris: 18 reactions and 8 genes.

- H+ + 5-amino-1-(5-phospho-D-ribosyl)imidazole -> Phosphate + 4-Amino-5-hydroxymethyl-2-methylpyrimidine + Glycolaldehyde in the cytosol. 4-amino-5-hydroxymethyl-2-methylpyrimidine synthetase, no gene assigned.
- ATP + 4-Amino-5-hydroxymethyl-2-methylpyrimidine -> H+ + ADP + 4-Amino-2-methyl-5-phosphomethylpyrimidine in the cytosol. hydroxymethylpyrimidine kinase (ATP) (EC 2.7.1.49), encoded by COBRAProtein205 [PAS_chr3_0842] or COBRAProtein204 [PAS_chr1-4_0141].
- ATP + 4-Amino-2-methyl-5-phosphomethylpyrimidine -> ADP + 2-Methyl-4-amino-5-hydroxymethylpyrimidine diphosphate in the cytosol. phosphomethylpyrimidine kinase (EC 2.7.4.7), encoded by COBRAProtein204 [PAS_chr1-4_0141] or COBRAProtein205 [PAS_chr3_0842].
- H+ + 4-Methyl-5-(2-phosphoethyl)-thiazole + 2-Methyl-4-amino-5-hydroxymethylpyrimidine diphosphate -> Diphosphate + Thiamin monophosphate in the cytosol. thiamine-phosphate diphosphorylase (EC 2.5.1.3), encoded by COBRAProtein956 [PAS_chr4_0065] or COBRAProtein817 [PAS_chr3_0843].
- H2O + Thiamin monophosphate -> Phosphate + Thiamine in the cytosol. thiamin phosphatase (EC 3.1.3.-), no gene assigned.
- H2O + Thiamine -> H+ + 4-Methyl-5-(2-hydroxyethyl)-thiazole + 4-Amino-5-hydroxymethyl-2-methylpyrimidine in the cytosol. thiaminase (EC 3.5.99.2), no gene assigned.
- ATP + 4-Methyl-5-(2-hydroxyethyl)-thiazole -> H+ + ADP + 4-Methyl-5-(2-phosphoethyl)-thiazole in the cytosol. hydroxyethylthiazole kinase (EC 2.7.1.50), encoded by COBRAProtein305 [PAS_chr3_0648] or COBRAProtein817 [PAS_chr3_0843].
- ATP + Thiamine -> H+ + AMP + Thiamine diphosphate in the cytosol. thiamine diphosphokinase (EC 2.7.6.2), encoded by COBRAProtein265 [PAS_chr3_0052].
- ADP + Thiamine diphosphate -> ATP + Thiamin monophosphate in the cytosol. thiamine-phosphate kinase (EC 2.7.4.16), no gene assigned.
- ATP + Thiamine diphosphate -> ADP + Thiamin triphosphate in the cytosol. thiamine-diphosphate kinase (EC 2.7.4.15), encoded by COBRAProtein265 [PAS_chr3_0052].
- Pyridoxal 5'-phosphate + L-Histidine -> 4-Amino-2-methyl-5-phosphomethylpyrimidine in the cytosol. Pyrimidine moiety synthesis, no gene assigned.
- H2O + Oxygen + D-Alanine -> Ammonium + Pyruvate + H2O2 in the cytosol. D-alanine oxidase (EC 1.4.3.19), no gene assigned.
- H2O + Oxygen + D-Phenylalanine <-> Ammonium + H2O2 + Phenylpyruvate in the cytosol. D-phenylalanine oxidase (EC 1.4.3.19), no gene assigned.
- 2 H2O + Thiamine diphosphate -> 2 Phosphate + H+ + Thiamine in the extracellular space. thiamin diphosphatase, extracellular (EC 3.1.3.2), encoded by COBRAProtein116 [PAS_chr2-1_0103].
- H2O + Thiamin monophosphate -> Phosphate + Thiamine in the extracellular space. thiamin phosphatase, extracellular (EC 3.1.3.2), encoded by COBRAProtein116 [PAS_chr2-1_0103].
- H+ + Glycine + L-Cysteine + O-Acetyl-L-homoserine + D-Xylulose 5-phosphate -> 3 H2O + CO2 + Ammonium + Pyruvate + Acetate + 4-Aminobutanoate + 4-Methyl-5-(2-phosphoethyl)-thiazole in the cytosol. thiazole phosphate synthesis (xylulose 5-phosphate), yeast-specific, encoded by COBRAProtein305 [PAS_chr3_0648].
- H+ + alpha-D-Ribose 5-phosphate + Glycine + L-Cysteine + O-Acetyl-L-homoserine -> 3 H2O + CO2 + Ammonium + Pyruvate + Acetate + 4-Aminobutanoate + 4-Methyl-5-(2-phosphoethyl)-thiazole in the cytosol. thiazole phosphate synthesis (ribose 5-phosphate), yeast-specifc, encoded by COBRAProtein305 [PAS_chr3_0648].
- L-Cysteine + [Enzyme]-cysteine -> L-Alanine + [Enzyme]-S-sulfanylcysteine in the mitochondria. cysteine synthase (EC 2.8.1.7), encoded by COBRAProtein551 [PAS_chr3_0037].

Genes: COBRAProtein205, COBRAProtein204, COBRAProtein116, COBRAProtein265, COBRAProtein305, COBRAProtein551, COBRAProtein817, COBRAProtein956

Subsystem: Thiamine Metabolism